tRNA(Thr) (cpd11922) in ModelSEED biochemistry

formula C10H12N5O3R, charge 0, mass 251.0

KEGG C01651; BiGG trnathr

Formed in:
- 4.2 ATP + 0.05 L-Lysyl-tRNA + 0.13 L-Alanyl-tRNA + 0.07 L-Leucyl-tRNA + 0.03 L-Arginyl-tRNA + 0.04 Gln-tRNA(Gln) + 0.2 Glycyl-tRNA(Gly) + 0.02 L-Methionyl-tRNA + 0.04 L-Seryl-tRNA(Ser) + 0.08 L-Valyl-tRNA(Val) + 0.04 L-Prolyl-tRNA(Pro) + 0.02 L-Tyrosyl-tRNA(Tyr) + 0.04 L-Aspartyl-tRNA(Asp) + 0.04 L-Glutamyl-tRNA-Glu + 0.01 L-Histidyl-tRNA(His) + 0.05 L-Threonyl-tRNA(Thr) + 0.02 L-Cysteinyl-tRNA(Cys) + 0.05 L-Isoleucyl-tRNA(Ile) + 0.04 Asn-tRNA(Asn) + 0.02 L-Phenylalanyl-tRNA(Phe) + 0.01 L-Tryptophanyl-tRNA(Trp) <=> 4.2 ADP + 4.2 Phosphate + 0.0988 Protein + 0.02 tRNA(Tyr) + 0.13 tRNA(Ala) + 0.03 tRNA(Arg) + 0.04 tRNA(Asn) + 0.04 tRNA(Asp) + 0.02 tRNA(Cys) + 0.04 tRNA(Gln) + 0.04 tRNA-Glu + 0.2 tRNA(Gly) + 0.01 tRNA(His) + 0.05 tRNA(Ile) + 0.07 tRNA(Leu) + 0.05 tRNA(Lys) + 0.02 tRNA(Met) + 0.02 tRNA(Phe) + 0.04 tRNA(Pro) + 0.04 tRNA(Ser) + 0.05 tRNA(Thr) + 0.01 tRNA(Trp) + 0.08 tRNA(Val) (rxn12192)
- 19974 H2O + 19944 GTP + 1083 L-Alanyl-tRNA + 777 L-Leucyl-tRNA + 449 L-Arginyl-tRNA + 524 Gln-tRNA(Gln) + 934 Glycyl-tRNA(Gly) + 257 L-Methionyl-tRNA + 598 L-Seryl-tRNA(Ser) + 596 L-Valyl-tRNA(Val) + 436 L-Prolyl-tRNA(Pro) + 253 L-Tyrosyl-tRNA(Tyr) + 660 L-Aspartyl-tRNA(Asp) + 612 L-Glutamyl-tRNA-Glu + 177 L-Histidyl-tRNA(His) + 566 L-Threonyl-tRNA(Thr) + 107 L-Cysteinyl-tRNA(Cys) + 506 L-Isoleucyl-tRNA(Ile) + 507 Asn-tRNA(Asn) + 330 L-Phenylalanyl-tRNA(Phe) + 125 L-Tryptophanyl-tRNA(Trp) + 505 L-Lysine-tRNA (Lys) <=> 19944 Phosphate + 19944 GDP + 28346 H+ + 253 tRNA(Tyr) + 1083 tRNA(Ala) + 449 tRNA(Arg) + 507 tRNA(Asn) + 660 tRNA(Asp) + 107 tRNA(Cys) + 524 tRNA(Gln) + 612 tRNA-Glu + 934 tRNA(Gly) + 177 tRNA(His) + 506 tRNA(Ile) + 777 tRNA(Leu) + 505 tRNA(Lys) + 257 tRNA(Met) + 330 tRNA(Phe) + 436 tRNA(Pro) + 598 tRNA(Ser) + 566 tRNA(Thr) + 125 tRNA(Trp) + 596 tRNA(Val) + protein for shewanella MR-1 (aerobic growth) (rxn13742)
- L-Threonyl-tRNA(Thr) <=> tRNA(Thr) + L-Threonine_biomass (rxn31118)
- L-Threonyl-tRNA(Thr) <=> tRNA(Thr) + C00188_biomass (rxn31610)
- H2O + L-alanyl-tRNA(Thr) <=> L-Alanine + H+ + tRNA(Thr) (rxn49164)
Consumed in:
- ATP + L-Threonine + tRNA(Thr) <=> PPi + AMP + 2 H+ + L-Threonyl-tRNA(Thr) (rxn06447, EC 6.1.1.3)